Organism: Sinorhizobium fredii (strain NBRC 101917 / NGR234)

Sub-pathway: N-acetyl-alpha-D-glucosamine 1-phosphate from alpha-D-glucosamine 6-phosphate (route II)
Step 2 of 2: Bifunctional protein GlmU, gene glmU (NGR_c14640), UniProt C3MCF7, EC 2.7.7.23, 2.3.1.157
  alpha-D-glucosamine 1-phosphate + acetyl-CoA = N-acetyl-alpha-D-glucosamine 1-phosphate + CoA + H(+) [RHEA:13725]
  N-acetyl-alpha-D-glucosamine 1-phosphate + UTP + H(+) = UDP-N-acetyl-alpha-D-glucosamine + diphosphate [RHEA:13509]
  Cofactors: Mg(2+)
  Location: Cytoplasm
  Function: Catalyzes the last two sequential reactions in the de novo biosynthetic pathway for UDP-N-acetylglucosamine (UDP-GlcNAc). The C-terminal domain catalyzes the transfer of acetyl group from acetyl coenzyme A to glucosamine-1-phosphate (GlcN-1-P) to produce N-acetylglucosamine-1-phosphate (GlcNAc-1-P), which is converted into UDP-GlcNAc by the transfer of uridine 5-monophosphate (from uridine 5-triphosphate), a reaction catalyzed by the N-terminal domain.
  Evidence for the pathway: by sequence model

Sub-pathway: UDP-N-acetyl-alpha-D-glucosamine from N-acetyl-alpha-D-glucosamine 1-phosphate
Step 1 of 1: Bifunctional protein GlmU, gene glmU (NGR_c14640), UniProt C3MCF7, EC 2.7.7.23, 2.3.1.157
  alpha-D-glucosamine 1-phosphate + acetyl-CoA = N-acetyl-alpha-D-glucosamine 1-phosphate + CoA + H(+) [RHEA:13725]
  N-acetyl-alpha-D-glucosamine 1-phosphate + UTP + H(+) = UDP-N-acetyl-alpha-D-glucosamine + diphosphate [RHEA:13509]
  Cofactors: Mg(2+)
  Location: Cytoplasm
  Function: Catalyzes the last two sequential reactions in the de novo biosynthetic pathway for UDP-N-acetylglucosamine (UDP-GlcNAc). The C-terminal domain catalyzes the transfer of acetyl group from acetyl coenzyme A to glucosamine-1-phosphate (GlcN-1-P) to produce N-acetylglucosamine-1-phosphate (GlcNAc-1-P), which is converted into UDP-GlcNAc by the transfer of uridine 5-monophosphate (from uridine 5-triphosphate), a reaction catalyzed by the N-terminal domain.
  Evidence for the pathway: by sequence model

Pathway: UDP-N-acetyl-alpha-D-glucosamine biosynthesis (nucleotide-sugar biosynthesis) in Sinorhizobium fredii (strain NBRC 101917 / NGR234).
